P2ry4 (MGI:MGI:1926594)
Organism: Mus musculus
Type: Gene Ontology causal activity model

Annotated activities:
- P2ry4 has G protein-coupled UTP receptor activity [PMID 11259526]
- P2ry4 acts causally upstream of or within transepithelial chloride transport [PMID 11259526]
- P2ry4 acts causally upstream of or within cellular response to prostaglandin E stimulus [PMID 23479225]
- P2ry4 has pyrimidine nucleotide binding [PMID 11259526]